One subsystem of Bordbar2011_TissueSpecific-Adipocyte_MetabolicNetwork (BioModels MODEL1111070000), a genome-scale metabolic model of Homo sapiens: 11 reactions and 12 genes.

1. glucose-6-phosphatase
   D-Glucose 6-phosphate + H2O → D-Glucose + Phosphate  (endoplasmic_reticulum)

2. glucose 6-phosphate dehydrogenase, endoplasmic reticulum, EC 1.1.1.363, 1.1.1.49
   D-Glucose 6-phosphate + NADP+ → 6-phospho-D-glucono-1,5-lactone + H+ + NADPH  (endoplasmic_reticulum)
   Genes: NM_004285.3

3. 6-phosphogluconolactonase, endoplasmic reticulum, EC 3.1.1.31
   6-phospho-D-glucono-1,5-lactone + H2O → 6-Phospho-D-gluconate + H+  (endoplasmic_reticulum)
   Genes: NM_004285.3

4. glucose 6-phosphate dehydrogenase
   D-Glucose 6-phosphate + NADP+ ⇌ 6-phospho-D-glucono-1,5-lactone + H+ + NADPH  (cytoplasm)
   Genes: NM_001042351.1 or NM_000402.2

5. 6-phosphogluconolactonase, EC 3.1.1.31
   6-phospho-D-glucono-1,5-lactone + H2O → 6-Phospho-D-gluconate + H+  (cytoplasm)
   Genes: NM_012088.2

6. phosphogluconate dehydrogenase
   6-Phospho-D-gluconate + NADP+ → CO2 + NADPH + D-Ribulose 5-phosphate  (cytoplasm)
   Genes: NM_002631.2

7. ribulose 5-phosphate 3-epimerase, EC 5.1.3.1
   D-Ribulose 5-phosphate ⇌ D-Xylulose 5-phosphate  (cytoplasm)
   Genes: NM_199229.1 or NM_006916.1

8. transketolase, EC 2.2.1.1
   alpha-D-Ribose 5-phosphate + D-Xylulose 5-phosphate ⇌ Glyceraldehyde 3-phosphate + Sedoheptulose 7-phosphate  (cytoplasm)
   Genes: NM_032136.3 or NM_001064.1 or NM_012253.2

9. transaldolase
   Glyceraldehyde 3-phosphate + Sedoheptulose 7-phosphate ⇌ D-Erythrose 4-phosphate + D-Fructose 6-phosphate  (cytoplasm)
   Genes: NM_006755.1

10. transketolase, EC 2.2.1.1
   D-Erythrose 4-phosphate + D-Xylulose 5-phosphate ⇌ D-Fructose 6-phosphate + Glyceraldehyde 3-phosphate  (cytoplasm)
   Genes: NM_032136.3 or NM_012253.2 or NM_001064.1

11. ribose-5-phosphate isomerase, EC 5.3.1.6
   alpha-D-Ribose 5-phosphate ⇌ D-Ribulose 5-phosphate  (cytoplasm)
   Genes: NM_144563.2

Genes: NM_004285.3, NM_001042351.1, NM_000402.2, NM_002631.2, NM_012088.2, NM_199229.1, NM_006916.1, NM_144563.2, NM_006755.1, NM_032136.3, NM_001064.1, NM_012253.2

Subsystem: Pentose Phosphate Pathway